EC 7.1.1.1: proton-translocating NAD(P)+ transhydrogenase (BRENDA) (part 4 of 4)

pH optimum:
- 5.5 (H91E mutant enzyme, optima for forward reaction below pH 5.5, 7% of wild-type enzyme activity at pH 6.0); Escherichia coli [Hu 1999]
- 6 (reverse reaction catalyzed by H91E mutant enzyme, 20% of wild-type enzyme activity); Escherichia coli [Hu 1999]
- 6.3 (pH optimum for the reduction of thio-NADP+ by NADH); Rhodospirillum rubrum [Bizouarn 1997]
- 6.5; Escherichia coli [Egorov 2004]
- 6.8; Escherichia coli [Anderlund 1999]
- 7.1 (pH optimum for the reduction of oxidized acetyl pyridine adenine dinucleotide by NADPH); Rhodospirillum rubrum [Bizouarn 1997]
- 8; Thermus thermophilus [Murphy 2015]

pH range:
- titration of Escherichia coli transhydrogenase domain III with bound NADP+ or NADPH studied by NMR reveals no pH-dependent conformational change in the physiological pH range; Escherichia coli [Pedersen 2005]
- 5.5-8.5; Escherichia coli [Egorov 2004]

Thermal stability:
- -15 °C (the enzyme remains stable for more than 3 months at -15°C); Rhodospirillum rubrum [Obiozo 2007]
- 4 °C (the enzyme remains stable for more than 2 days at 4°C); Rhodospirillum rubrum [Obiozo 2007]

Stability:
- fusion protein is substantially more stable than wild type enzyme upon storage at 4°C; Escherichia coli [Egorov 2004]
- purified enzyme is inactivated at 4°C even in presence of dithiothreitol; Rhodobacter capsulatus [Lever 1991]

Storage:
- -15°C, 20 mM sodium tricine buffer, pH 7.6, 1 mM dithiothreitol, 0.2% Triton X-100, 30% glycerol, 4 weeks, no loss of activity; Rhodobacter capsulatus [Lever 1991]
- 4°C, 50 mM Tris-HCl, pH 7.8, 1 mM, EDTA, 1 mM, dithiothreitol, 1 week, 10% loss of activity; Escherichia coli [Clarke 1985a]
- 4°C, fusion protein is substantially more stable than wild type enzyme upon storage; Escherichia coli [Egorov 2004]

Crystal structure:
- (dI.Q132N)2dIII trimer; Rhodospirillum rubrum [van Boxel 2003]
- 2.2 A crystal structure of the transmembrane domain at pH 6.5. Presence of transient water flows across a narrow pore and a hydrophobic region in the middle of the membrane channel with key residues His42alpha2 (chain A) being protonated and Thr214beta (chain B) displaying a conformational change, respectively, to gate the channel access to both cytoplasmic and periplasmic chambers; Thermus thermophilus [Padayatti 2017]
- cryo-electron microscopy structure in different conformational states. The NADP(H)-binding domain opens the proton channel to the opposite sides of the membrane; Ovis aries [Kampjut 2019]
- crystal structure of domain I i.e. alpha1 subunit, with and without bound NADH, 1.8 A resolution without NADH, 1.9 A with NADH bound; Rhodospirillum rubrum [Prasad 2002]
- crystal structure of domainI/domain III complex; Rhodospirillum rubrum [Cotton 2001]
- dI2dIII complex with bound NAD+ and NADP+, NADH and NADPH, and ADP-ribose and NADPH; Rhodospirillum rubrum [Mather 2004]
- dI2dIII1 complex with bound NAD+ and 1,4,5,6-tetrahydronicotinamide adenine dinucleotide phosphate the dI2dIII1 complex with bound ,4,5,6-tetrahydronicotinamide adenine dinucleotide and NADP+. dI is the NAD(H)-binding component of transhydrogenase. dIII is the NADP(H)-binding component; Rhodospirillum rubrum [Bhakta 2007]
- dIII domain in the presence of NADPH; Homo sapiens [Mather 2004]
- dimers of dI domains using hanging-drop vapor diffusion method; Escherichia coli [Oswald 2004]
- domain dIII, domain dI dimer and dI2dIII complex in the presence of limiting NADH using the vapor diffusion method; Rhodospirillum rubrum [Sundaresan 2005]
- hanging-drop method, crystal structures of the NAD(H)-binding domain I of transhydrogenase in the absence as well as in the presence of oxidized and reduced substrate. The structures are determined at 1.9-2.0 A resolution; Escherichia coli [Johansson 2005]
- mutant enzymes are crystallized by the hanging drop vapor diffusion method, using in 16-24% (w/v) 8K-PEG, 20-150 mM (NH4)2SO4, 100mM MES, pH 6.0, and 10% (v/v) glycerol in the presence of 50 mM NAD+ and 5 mM NADP+; Rhodospirillum rubrum [Brondijk 2006]
- NAD(H)-binding domain I in the absence and in the presence of NAD+ or NADH, hanging drop vapor diffusion method, using 0.2 M ammonium acetate, 0.1 M tri-sodium citrate dihydrate (pH 5.6) and 30% (w/v) PEG 4000; Escherichia coli [Johansson 2005]
- solution structure solved by NMR; Rhodospirillum rubrum [Jeeves 2000a]
- using 30% (w/v) PEG 400 in 0.1 M MES pH 6.5 with 0.1-0.4 M magnesium nitrate and 1 to 2.5% benzamidine hydrochloride; Thermus thermophilus [Murphy 2015]

Cloning:
- dI and dIII domains separately expressed in Escherichia coli; Rhodospirillum rubrum [Mather 2004]
- dIII domain expressed in Escherichia coli; Homo sapiens [Mather 2004]
- domain dI and His-tag fusion protein of dIII separately expressed in Escherichia coli; Rhodospirillum rubrum [Sundaresan 2005]
- domain dI expressed in Escherichia coli; Escherichia coli [Oswald 2004]
- domains expressed separately in Escherichia coli; Rhodospirillum rubrum [van Boxel 2003]
- expressed in Escherichia coli; Rhodospirillum rubrum [Rodrigues 2001, Quirk 1999]
- expressed in Escherichia coli as cysteine free variant; Escherichia coli [Karlsson 2003]
- expressed in Escherichia coli BL21(DE3) cells; Rhodospirillum rubrum, Escherichia coli [Obiozo 2007, Johansson 2002]
- expressed in Escherichia coli C600 and BL21(DE3) cells; Rhodospirillum rubrum [Whitehead 2005, Huxley 2011]
- expressed in Escherichia coli JM 109 cells; Escherichia coli [Glavas 1995]
- expressed in Escherichia coli JM83 cells; Escherichia coli [Clarke 1985a, Clarke 1985b, Hutton 1994]
- expressed in Escherichia coli MC4100TH-; Escherichia coli [Yamaguchi 2003]
- expressed in Escherichia coli strain JM109; Escherichia coli [Bizouarn 2005]
- expressed in Saccharomyces cerevisiae strain TN24; Escherichia coli [Anderlund 1999]
- expression of cysteine mutants A348C, A390C, K424C, and R425C in Escherichia coli; Escherichia coli [Fjellström 1999]
- expression of domain I and of E155W and Y171W mutant domain III; Rhodospirillum rubrum [Rodrigues 2001]
- expression of domain I in Escherichia coli; Escherichia coli, Rhodospirillum rubrum [Fjellstrom 1999, Bergkvist 2000]
- expression of domains I and III in Escherichia coli; Rhodospirillum rubrum [Fjellstrom 1999]
- expression of wild-type domain III, T393C, R425C, G430C and A432C mutant domain III in Escherichia coli; Escherichia coli [Bergkvist 2000]
- fusion protein with calmodulin-binding peptide and His-tag expressed in Escherichia coli JM109; Escherichia coli [Egorov 2004]
- His-tagged H91E mutant enzyme expressed in Escherichia coli; Escherichia coli [Hu 1999]
- the NADP(H)-binding enzyme portion is expressed in Escherichia coli BL21(DE3) cells; Rhodospirillum rubrum [Jeeves 2000b]
- wild type dI and E155W and E155W/G173C mutants of dIII expressed in Escherichia coli; Rhodospirillum rubrum [Rodrigues 2002]

Purification:
- DEAE-Sepharose column chromatography and hydroxyapatite column chromatography; Escherichia coli [Jackson 1991]
- detergent-solubilized transhydrogenase, from isolated mitochondrial membranes, purified to apparent homogeneity using ion exchange and hydroxylapatite chromatographies. The isolated enzyme catalyzes neither NADH->NADP+ nor NADH->NAD+ transhydrogenations; Hymenolepis diminuta [Fu 2019]
- fusion protein using His-tag and on calmodulin-sepharose; Escherichia coli [Egorov 2004]
- His-tagged H91E mutant enzyme; Escherichia coli [Hu 1999]
- Ni-NTA resin column chromatography; Escherichia coli [Bizouarn 2005]
- phenyl-Sepharose column chromatography and DEAE-Trisacryl M column chromatography; Escherichia coli [Hutton 1994]
- purification of bacterially expressed, recombinant membrane protein fused with calmodulin-binding domains. This method allows isolation of the protein fusions in a single chromatography step using elution with the calcium chelating agent EDTA. Unlike purification of His-tagged proteins on nickel chelate, it is not sensitive to the presence of strong reducing agents (e.g., DTT). The protocol involves disruption of host bacteria by sonication, sedimentation of membranes by differential centrifugation, solubilization of membrane proteins and affinity chromatography on calmodulin-agarose. To achieve maximum purity and yield, the use of a combination of non-ionic and anionic detergents is suggested. Purification takes two working days, with an overnight wash of the column to increase the purity of the product; Escherichia coli [Pestov 2007]
- Q-Sepharose column chromatography and Mono Q column chromatography; Rhodospirillum rubrum [Bizouarn 1997]
- Q-Sepharose column chromatography, and butyl Toyopearl column chromatography; Escherichia coli [Johansson 2002]
- recombinant domain I; Escherichia coli, Rhodospirillum rubrum [Fjellstrom 1999, Bergkvist 2000]
- recombinant domain I and recombinant E155W and Y171W mutant domain III; Rhodospirillum rubrum [Rodrigues 2001]
- recombinant domains I and III; Rhodospirillum rubrum [Fjellstrom 1999]
- recombinant protein; Escherichia coli [Oswald 2004, Karlsson 2003]
- recombinant proteins; Rhodospirillum rubrum [van Boxel 2003]
- recombinant wild-type, T393C, R425C, G430C and A432C mutant domain III; Escherichia coli [Bergkvist 2000]
- the recombinant enzyme is purified by pre-extraction of the membranes with sodium cholate and Triton X-100, solubilization of the enzyme with sodium deoxycholate in the presence of 1 M potassium chloride, and centrifugation through a 1.1 M sucrose solution. The wild type enzyme is purified by phenyl Sepharose column chromatography, DEAE-Bio-Gel A column chromatography, and NAD+ agarose column chromatography; Escherichia coli [Clarke 1985a]

Application:
- medicine (NNT activity is about 30% lower in cystic fibrosis cells than healthy cells. The cellular redox state, together with the low mitochondrial membrane potential, pushes to drive NNT reverse reaction, at the expense of its antioxidant potential, thus consuming NADPH to support NADH production. At the same time, the reduced NNT activity prevents the NADH, produced by the reaction, from causing an explosion of ROS by the damaged respiratory chain, in accordance with the reduced level of mitochondrial ROS in NNT-loss cells); Homo sapiens [Favia 2021]
- medicine (NNT expression significantly enhances tumor formation and aggressiveness in mouse models of lung tumor initiation and progression); Mus musculus [Ward 2020]
- medicine (after 20 weeks on a high-fat diet, Nnt-/- mice exhibit a higher prevalence of steatohepatitis and content of liver triglycerides compared to Nnt+/+ mice on an identical diet. Under a a high-fat diet, the aggravated non-alcoholic fatty liver disease phenotype in the Nnt-/- mice is accompanied by an increased H2O2 release rate from mitochondria, decreased aconitase activity and higher susceptibility to Ca2+-induced mitochondrial permeability transition. A high-fat diet leads to the phosphorylation (inhibition) of pyruvate dehydrogenase and markedly reduces the ability of liver mitochondria to remove peroxide in Nnt-/- mice. Compared to mice that are chow-fed, a high-fat diet does not impair peroxide removal nor elicit redox imbalance in mitochondria from Nnt+/+ mice); Mus musculus [Navarro 2017]
- medicine (in peripheral blood mononuclear cells, palmitate decreases immune cell expression of NNT, NADPH, and anti-oxidant glutathione, but increases reactive oxygen and proinflammatory Th17 cytokines. Oleate has no effect on these outcomes. Genetic inhibition of NNT recapitulates the effects of palmitate. Peripheral blood mononuclear cells from obese (BMI >30) compared to lean subjects have lower NNT and glutathione expression, and higher Th17 cytokine expression, none of which are changed by exogenous palmitate); Homo sapiens [McCambridge 2019]
- medicine (transient knockdown of NNT in NCI-H295R cells increases intracellular levels of oxidative stress, resulting in a pronounced suppression of cell proliferation, higher apoptotic rates, and sensitization of cells to chemically induced oxidative stress. Steroidogenesis is stimulated by NNT loss. In a stable NNT knockdown model in the same cell line, after long-term culture, cells adapt metabolically to chronic NNT knockdown, restoring their redox balance and resilience to oxidative stress, although their proliferation remains suppressed. This is associated with higher rates of oxygen consumption); Homo sapiens [Chortis 2018]
- synthesis (overexpression of pyridine nucleotide transhydrogenase, PntAB, results in a significant increase in biomass and glycolic acid titer and yield. Improved redox homeostasis resulting from PntAB overexpression positively affects the anabolic rate of the cell. PntAB overexpression result in 154 and 37% increase in NAD+/NADH ratio, at 48 and 72 h, respectively, while the the NADP+ concentrations are 70 and 30% lower at 24 and 72 h. Expression of PntAB in an optimized glycolic acid-producing strain improves the growth and product titer significantly); Escherichia coli [Cabulong 2019]

Names used:
- H+-TH; Escherichia coli [Bizouarn 2002]
- H+-thase; Escherichia coli [Jackson 1991]
- H+-transhydrogenase; Escherichia coli [Hutton 1994]
- nicotinamide adenine dinucleotide H +-transhydrogenase; Escherichia coli [Jackson 1991]
- nicotinamide nucleotide transhydrogenase; Escherichia coli, Mus musculus, Thermus thermophilus, Oncorhynchus mykiss, Ovis aries [Clarke 1985a, Pestov 2007, Murphy 2015, Leung 2015, Sharaf 2017, Santos 2017, Kampjut 2019]
- NNT; Mus musculus [Murphy 2015, Santos 2017]
- PBANKA_1317200; Plasmodium berghei [Saeed 2020]
- pntA; Escherichia coli, Synechocystis sp. PCC 6803 [Anderlund 1999, Kaemaeraeinen 2017, Cabulong 2019]
- PntAB; Escherichia coli [Sauer 2004]
- pntB; Escherichia coli, Synechocystis sp. PCC 6803 [Anderlund 1999, Kaemaeraeinen 2017, Cabulong 2019]
- proton translocating nicotinamide nucleotide transhydrogenase; Escherichia coli [Bizouarn 2000]
- proton translocating transhydrogenase; Rhodospirillum rubrum [Quirk 1999]
- proton-pumping membrane protein transhydrogenase; Escherichia coli [Johansson 2005]
- proton-pumping nicotinamide nucleotide transhydrogenase; Escherichia coli [Althage 2004]
- proton-translocating NAD(P)(+) transhydrogenase; Thermus thermophilus [Padayatti 2017]
- proton-translocating nicotinamide nucleotide transhydrogenase; Escherichia coli [Karlsson 2003, Bizouarn 1995, Bizouarn 2002]
- proton-translocating transhydrogenase; Escherichia coli, Rhodospirillum rubrum, Homo sapiens, Ovis aries [Jackson 1991, Rodrigues 2001, Karlsson 2003, Mather 2004, Bizouarn 2005, Whitehead 2005, Obiozo 2007, Pedersen 2008, Grimley 1997, Bizouarn 1997, Jeeves 2000b, Bizouarn 2002, Huxley 2011, Jackson J.B 2012, Hutton 1994, Jackson 1999, Kampjut 2019]
- pyridine nucleotide transhydrogenase; Escherichia coli [Clarke 1985b, Glavas 1995]
- slr1239; Synechocystis sp. PCC 6803 [Kaemaeraeinen 2017]
- slr1434; Synechocystis sp. PCC 6803 [Kaemaeraeinen 2017]
- transhydrogenase; Rhodospirillum rubrum, Escherichia coli [Brondijk 2006, Obiozo 2007, Pedersen 2008]
- TT_C1779; Thermus thermophilus [Padayatti 2017]

References:
[Jackson 1991] Jackson, J.B.; Lever, T.M.; Rydström, J.; Persson, B.; Carlenor, E. Proton-translocating transhydrogenase from photosynthetic bacteria (1991), Biochem. Soc. Trans., 19, 573-575.
[Lever 1991] Lever, R.M.; Palmer, T.; Cunningham, I.J.; Cotton, N.P.J.; Jackson, J.B. Purification and properties of the H(+)-nicotinamide nucleotide transhydrogenase from Rhodobacter capsulatus (1991), Eur. J. Biochem., 197, 247-255.
[Clarke 1985a] Clarke, D.M.; Bragg, P.D. Purification and properties of reconstitutively active nicotinamide nucleotide transhydrogenase of Escherichia coli (1985), Eur. J. Biochem., 149, 517-523.
[Clarke 1985b] Clarke, D.M.; Bragg, P.D. Cloning and expression of the transhydrogenase gene of Escherichia coli (1985), J. Bacteriol., 162, 367-373.
[Fjellström 1999] Fjellström, O.; Axelsson, M.; Bizouarn, T.; Hu, X.; Johansson, C.; Meuller, J.; Rydström, J. Mapping of residues in the NADP(H)-binding site of proton-translocating nicotinamide nucleotide transhydrogenase from Escherichia coli (1999), J. Biol. Chem., 274, 6350-6359.
[Hu 1999] Hu, X.; Zhang, J.; Fjellstrom, O.; Bizouarn, T.; Rydstrom, J. Site-directed mutagenesis of charged and potentially proton-carrying residues in the beta subunit of the proton-translocating nicotinamide nucleotide transhydrogenase from Escherichia coli. Characterization of the beta H91, beta D392, and beta K424 mutants (1999), Biochemistry, 38, 1652-1658.
[Fjellstrom 1999] Fjellstrom, O.; Bizouarn, T.; Zhang, J.W.; Rydstrom, J.; Venning, J.D.; Jackson, J.B. Catalytic properties of hybrid complexes of the NAD(H)-binding and NADP(H)-binding domains of the proton-translocating transhydrogenases from Escherichia coli and Rhodospirillum rubrum (1999), Biochemistry, 38, 415-422.
[Bergkvist 2000] Bergkvist, A.; Johansson, C.; Johansson, T.; Rydström, J.; Karlsson, g. Interactions of the NADP(H)-binding domain III of proton-translocating transhydrogenase from Escherichia coli with NADP(H) and the NAD(H)-binding domain I studied by NMR and site-directed mutagenesis (2000), Biochemistry, 39, 12595-12605.
[Bizouarn 2000] Bizouarn, T.; Fjellstrom, O.; Meuller, J.; Axelsson, M.; Bergkvist, A.; Johansson, C.; Goran Karlsson, B.; Rydstrom, J. Proton translocating nicotinamide nucleotide transhydrogenase from E. coli. Mechanism of action deduced from its structural and catalytic properties (2000), Biochim. Biophys. Acta, 1457, 211-228.
[Cotton 2001] Cotton, N.P.; White, S.A.; Peake, S.J.; McSweeny, s.; Jackson, J.B. The crystal structure of an asymmetric complex of the two nucleotide binding components of proton-translocating transhydrogenase (2001), Structure, 7, 165-176.
[Jeeves 2000a] Jeeves, M.; Smith, K.J.; Quirk, P.G.; Cotton, N.P.; Jackson, J.B. Solution structure of the NADP(H)-binding component (dIII) of proton-translocating transhydrogenase from Rhodospirillum rubrum (2000), Biochim. Biophys. Acta, 15, 248-257.
[Rodrigues 2001] Rodrigues, D.J.; Venning, J.D.; Quirk, P.G.; Jackson, J.B. A change in ionization of the NADP(H)-binding component (dIII) if proton-translocating transhydrogenase regulates both hydride transfer and nucleotide release (2001), Eur. J. Biochem., 268, 1430-1438.
[Prasad 2002] Prasad, G.S.; Wahlberg, M.; Sridhar, V.; Sundaresan, V.; Yamaguchi, M.; Hatefi, Y.; Stout, C.D. Crystal structures of transhydrogenase domain I with and without bound NADH (2002), Biochemistry, 41, 12745-12754.
[Oswald 2004] Oswald, C.; Johansson, T.; Tornroth, S.; Okvist, M.; Krengel, U. Crystallization and preliminary crystallographic analysis of the NAD(H)-binding domain of Escherichia coli transhydrogenase (2004), Acta Crystallogr. Sect. D, 60, 743-745.
[van Boxel 2003] van Boxel, G.I.; Quirk, P.G.; Cotton, N.P.; White, S.A.; Jackson, J.B. Glutamine 132 in the NAD(H)-binding component of proton-translocating transhydrogenase tethers the nucleotides before hydride transfer (2003), Biochemistry, 42, 1217-1226.
[Karlsson 2003] Karlsson, J.; Althage, M.; Rydstrom, J. Roles of individual amino acids in helix 14 of the membrane domain of proton-translocating transhydrogenase from Escherichia coli as deduced from cysteine mutagenesis (2003), Biochemistry, 42, 6575-6581.
[Mather 2004] Mather, O.C.; Singh, A.; van Boxel, G.I.; White, S.A.; Jackson, J.B. Active-site conformational changes associated with hydride transfer in proton-translocating transhydrogenase (2004), Biochemistry, 43, 10952-10964.
[Rodrigues 2002] Rodrigues, D.J.; Jackson, J.B. A conformational change in the isolated NADP(H)-binding component (dIII) of transhydrogenase induced by low pH: a reflection of events during proton translocation by the complete enzyme? (2002), Biochim. Biophys. Acta, 1555, 8-13.
[Althage 2004] Althage, M.; Bizouarn, T.; Kindlund, B.; Mullins, J.; Alander, J.; Rydstrom, J. Cross-linking of transmembrane helices in proton-translocating nicotinamide nucleotide transhydrogenase from Escherichia coli: implications for the structure and function of the membrane domain (2004), Biochim. Biophys. Acta, 1659, 73-82.
[Yamaguchi 2003] Yamaguchi, M.; Stout, C.D. Essential glycine in the proton channel of Escherichia coli transhydrogenase (2003), J. Biol. Chem., 278, 45333-45339.
[Sauer 2004] Sauer, U.; Canonaco, F.; Heri, S.; Perrenoud, A.; Fischer, E. The soluble and membrane-bound transhydrogenases UdhA and PntAB have divergent functions in NADPH metabolism of Escherichia coli (2004), J. Biol. Chem., 279, 6613-6619.
[Sundaresan 2005] Sundaresan, V.; Chartron, J.; Yamaguchi, M.; Stout, C.D. Conformational diversity in NAD(H) and interacting transhydrogenase nicotinamide nucleotide binding domains (2005), J. Mol. Biol., 346, 617-629.
[Egorov 2004] Egorov, M.V.; Tigerstrom, A.; Pestov, N.B.; Korneenko, T.V.; Kostina, M.B.; Shakhparonov, M.I.; Rydstrom, J. Purification of a recombinant membrane protein tagged with a calmodulin-binding domain: properties of chimeras of the Escherichia coli nicotinamide nucleotide transhydrogenase and the C-terminus of human plasma membrane Ca2+ -ATPase (2004), Protein Expr. Purif., 36, 31-39.
[Pedersen 2005] Pedersen, A.; Johansson, T.; Rydstroem, J.; Goeran Karlsson, B. Titration of E. coli transhydrogenase domain III with bound NADP+ or NADPH studied by NMR reveals no pH-dependent conformational change in the physiological pH range (2005), Biochim. Biophys. Acta, 1707, 254-258.
[Bizouarn 2005] Bizouarn, T.; van Boxel, G.I.; Bhakta, T.; Jackson, J.B. Nucleotide binding affinities of the intact proton-translocating transhydrogenase from Escherichia coli (2005), Biochim. Biophys. Acta, 1708, 404-410.
[Whitehead 2005] Whitehead, S.J.; Rossington, K.E.; Hafiz, A.; Cotton, N.P.; Jackson, J.B. Zinc ions selectively inhibit steps associated with binding and release of NADP(H) during turnover of proton-translocating transhydrogenase (2005), FEBS Lett., 579, 2863-2867.
[Brondijk 2006] Brondijk, T.H.; van Boxel, G.I.; Mather, O.C.; Quirk, P.G.; White, S.A.; Jackson, J.B. The role of invariant amino acid residues at the hydride transfer site of proton-translocating transhydrogenase (2006), J. Biol. Chem., 281, 13345-13354.
[Johansson 2005] Johansson, T.; Oswald, C.; Pedersen, A.; Toernroth, S.; Okvist, M.; Karlsson, B.G.; Rydstroem, J.; Krengel, U. X-ray structure of domain I of the proton-pumping membrane protein transhydrogenase from Escherichia coli (2005), J. Mol. Biol., 352, 299-312.
[Bhakta 2007] Bhakta, T.; Whitehead, S.J.; Snaith, J.S.; Dafforn, T.R.; Wilkie, J.; Rajesh, S.; White, S.A.; Jackson, J.B. Structures of the dI2dIII1 complex of proton-translocating transhydrogenase with bound, inactive analogues of NADH and NADPH reveal active site geometries (2007), Biochemistry, 46, 3304-3318.
[Obiozo 2007] Obiozo, U.M.; Brondijk, T.H.; White, A.J.; van Boxel, G.; Dafforn, T.R.; White, S.A.; Jackson, J.B. Substitution of tyrosine 146 in the dI component of proton-translocating transhydrogenase leads to reversible dissociation of the active dimer into inactive monomers (2007), J. Biol. Chem., 282, 36434-36443.
[Pestov 2007] Pestov, N.B.; Rydstroem, J. Purification of recombinant membrane proteins tagged with calmodulin-binding domains by affinity chromatography on calmodulin-agarose: example of nicotinamide nucleotide transhydrogenase (2007), Nat. Protoc., 2, 198-202.
[Pedersen 2008] Pedersen, A.; Karlsson, G.B.; Rydstroem, J. Proton-translocating transhydrogenase: an update of unsolved and controversial issues (2008), J. Bioenerg. Biomembr., 40, 463-473.
[Anderlund 1999] Anderlund, M.; Nissen, T.L.; Nielsen, J.; Villadsen, J.; Rydstroem, J.; Hahn-Haegerdal, B.; Kielland-Brandt, M.C. Expression of the Escherichia coli pntA and pntB genes, encoding nicotinamide nucleotide transhydrogenase, in Saccharomyces cerevisiae and its effect on product formation during anaerobic glucose fermentation (1999), Appl. Environ. Microbiol., 65, 2333-2340.
[Glavas 1995] Glavas, N.A.; Hou, C.; Bragg, P.D. Involvement of histidine-91 of the beta subunit in proton translocation by the pyridine nucleotide transhydrogenase of Escherichia coli (1995), Biochemistry, 34, 7694-7702.
[Grimley 1997] Grimley, R.L.; Quirk, P.G.; Bizouarn, T.; Thomas, C.M.; Jackson, J.B. Role of methionine-239, an amino acid residue in the mobile-loop region of the NADH-binding domain (domain I) of proton-translocating transhydrogenase (1997), Biochemistry, 36, 14762-14770.
[Bizouarn 1995] Bizouarn, T.; Grimley, R.L.; Cotton, N.P.; Stilwell, S.N.; Hutton, M.; Jackson, J.B.; Biochim. Biophys. Acta 1229, 49-58 (1995) The involvement of NADP(H) binding and release in energy transduction by proton-translocating nicotinamide nucleotide transhydrogenase from Escherichia coli
[Bizouarn 1997] Bizouarn, T.; Stilwell, S.; Venning, J.; Cotton, N.P.J.; Jackson, J.B. The pH dependences of reactions catalyzed by the complete proton-translocating transhydrogenase from Rhodospirillum rubrum, and by the complex formed from its recombinant nucleotide-binding domains (1997), Biochim. Biophys. Acta, 1322, 19-32.
[Jeeves 2000b] Jeeves, M.; Smith, K.J.; Quirk, P.G.; Cotton, N.P.; Jackson, J.B. Solution structure of the NADP(H)-binding component (dIII) of proton-translocating transhydrogenase from Rhodospirillum rubrum (2000), Biochim. Biophys. Acta, 1459, 248-257.
[Bizouarn 2002] Bizouarn, T.; Althage, M.; Pedersen, A.; Tigerstroem, A.; Karlsson, J.; Johansson, C.; Rydstroem, J. The organization of the membrane domain and its interaction with the NADP(H)-binding site in proton-translocating transhydrogenase from E. coli (2002), Biochim. Biophys. Acta, 1555, 122-127.
[Huxley 2011] Huxley, L.; Quirk, P.G.; Cotton, N.P.J.; White, S.A.; Jackson, J.B. The specificity of proton-translocating transhydrogenase for nicotinamide nucleotides (2011), Biochim. Biophys. Acta, 1807, 85-94.
[Jackson J.B 2012] Jackson J.B, J.J. A review of the binding-change mechanism for proton-translocating transhydrogenase (2012), Biochim. Biophys. Acta, 1817, 1839-1846.
[Hutton 1994] Hutton, M.; Day, J.M.; Bizouarn, T.; Jackson, J.B. Kinetic resolution of the reaction catalysed by proton-translocating transhydrogenase from Escherichia coli as revealed by experiments with analogues of the nucleotide substrates (1994), Eur. J. Biochem., 219, 1041-1051.
[Johansson 2002] Johansson, C.; Pedersen, A.; Karlsson, B.G.; Rydstroem, J. Redox-sensitive loops D and E regulate NADP(H) binding in domain III and domain I-domain III interactions in proton-translocating Escherichia coli transhydrogenase (2002), Eur. J. Biochem., 269, 4505-4515.
[Quirk 1999] Quirk, P.G.; Jeeves, M.; Cotton, N.P.; Smith, J.K.; Jackson, B.J. Structural changes in the recombinant, NADP(H)-binding component of proton translocating transhydrogenase revealed by NMR spectroscopy (1999), FEBS Lett., 446, 127-132.
[Jackson 1999] Jackson, J.B.; Peake, S.J.; White, S.A. Structure and mechanism of proton-translocating transhydrogenase (1999), FEBS Lett., 464, 1-8.
[Murphy 2015] Murphy, M.P. Redox modulation by reversal of the mitochondrial nicotinamide nucleotide transhydrogenase (2015), Cell Metab., 22, 363-365 .
[Kaemaeraeinen 2017] Kaemaeraeinen, J.; Huokko, T.; Kreula, S.; Jones, P.R.; Aro, E.M.; Kallio, P. Pyridine nucleotide transhydrogenase PntAB is essential for optimal growth and photosynthetic integrity under low-light mixotrophic conditions in Synechocystis sp. PCC 6803 (2017), New Phytol., 214, 194-204 .
[Leung 2015] Leung, J.H.; Schurig-Briccio, L.A.; Yamaguchi, M.; Moeller, A.; Speir, J.A.; Gennis, R.B.; Stout, C.D. Structural biology. Division of labor in transhydrogenase by alternating proton translocation and hydride transfer (2015), Science, 347, 178-181 .
[Sharaf 2017] Sharaf, M.S.; Stevens, D.; Kamunde, C. Mitochondrial transition ROS spike (mTRS) results from coordinated activities of complex I and nicotinamide nucleotide transhydrogenase (2017), Biochim. Biophys. Acta, 1858, 955-965 .
[McCambridge 2019] McCambridge, G.; Agrawal, M.; Keady, A.; Kern, P.; Hasturk, H.; Nikolajczyk, B.; Bharath, L. Saturated fatty acid activates T cell inflammation through a nicotinamide nucleotide transhydrogenase (Nnt)-dependent mechanism (2019), Biomolecules, 9, 79 .
[Saeed 2020] Saeed, S.; Tremp, A.Z.; Sharma, V.; Lasonder, E.; Dessens, J.T. NAD(P) transhydrogenase has vital non-mitochondrial functions in malaria parasite transmission (2020), EMBO Rep., 21, e47832 .
[Chortis 2018] Chortis, V.; Taylor, A.E.; Doig, C.L.; Walsh, M.D.; Meimaridou, E.; Jenkinson, C.; Rodriguez-Blanco, G.; Ronchi, C.L.; Jafri, A.; Metherell, L.A.; Hebenstreit, D.; Dunn, W.B.; Arlt, W.; Foster, P.A. Nicotinamide nucleotide transhydrogenase as a novel treatment target in adrenocortical carcinoma (2018), Endocrinology, 159, 2836-2849 .
[Navarro 2017] Navarro, C.D.C.; Figueira, T.R.; Francisco, A.; DalBo, G.A.; Ronchi, J.A.; Rovani, J.C.; Escanhoela, C.A.F.; Oliveira, H.C.F.; Castilho, R.F.; Vercesi, A.E. Redox imbalance due to the loss of mitochondrial NAD(P)-transhydrogenase markedly aggravates high fat diet-induced fatty liver disease in mice (2017), Free Radic. Biol. Med., 113, 190-202 .
[Favia 2021] Favia, M.; Atlante, A. Cellular redox state acts as switch to determine the direction of NNT-catalyzed reaction in cystic fibrosis cells (2021), Int. J. Mol. Sci., 22, 967 .
[Ward 2020] Ward, N.P.; Kang, Y.P.; Falzone, A.; Boyle, T.A.; DeNicola, G.M. Nicotinamide nucleotide transhydrogenase regulates mitochondrial metabolism in NSCLC through maintenance of Fe-S protein function (2020), J. Exp. Med., 217, e20191689 .
[Cabulong 2019] Cabulong, R.B.; Valdehuesa, K.N.G.; Banares, A.B.; Ramos, K.R.M.; Nisola, G.M.; Lee, W.K.; Chung, W.J. Improved cell growth and biosynthesis of glycolic acid by overexpression of membrane-bound pyridine nucleotide transhydrogenase (2019), J. Ind. Microbiol. Biotechnol., 46, 159-169 .
[Fu 2019] Fu, Q.; Ma, R.; Fioravanti, C.F. Purification of adult Hymenolepis diminuta (Cestoda) mitochondrial NADPH->NAD+ transhydrogenase (2019), J. Parasitol., 105, 321-329 .
[Santos 2017] Santos, L.R.B.; Muller, C.; de Souza, A.H.; Takahashi, H.K.; Spegel, P.; Sweet, I.R.; Chae, H.; Mulder, H.; Jonas, J.C. NNT reverse mode of operation mediates glucose control of mitochondrial NADPH and glutathione redox state in mouse pancreatic beta-cells (2017), Mol. Metab., 6, 535-547 .
[Kampjut 2019] Kampjut, D.; Sazanov, L.A. Structure and mechanism of mitochondrial proton-translocating transhydrogenase (2019), Nature, 573, 291-295 .
[Padayatti 2017] Padayatti, P.S.; Leung, J.H.; Mahinthichaichan, P.; Tajkhorshid, E.; Ishchenko, A.; Cherezov, V.; Soltis, S.M.; Jackson, J.B.; Stout, C.D.; Gennis, R.B.; Zhang, Q. Critical role of water molecules in proton translocation by the membrane-bound transhydrogenase (2017), Structure, 25, 1111-1119 .